The retrograde signaling pathway
The Retrograde Response: When Mitochondrial Quality Control Is Not Enough. S. Michal Jazwinski. Biochim Biophys Acta. ;1833(2):400-409. PMC3389569, F2

The retrograde signaling pathway. A signal from dysfunctional mitochondria is transduced by Rtg2 to the heterodimeric transcription factor Rtg1–Rtg3. The phosphatase activity of Rtg2 may partially dephosphorylate Rtg3, facilitating the translocation of Rtg1–Rtg3 into the nucleus, where it induces the expression of a wide array of retrograde response target genes. The retrograde transcription factor is aided in this gene induction by the transcriptional co-activator complex SLIK (SAGA-like), which contains Rtg2 as an integral component. The translocation of Rtg1–Rtg3 into the nucleus is inhibited by Mks1, which in a complex with the 14-3-3 proteins Bmh1/2 promotes hyperphosphorylation of Rtg3. Rtg2 can prevent this by sequestering Mks1. Mks1 is degraded by a ubiquitin-dependent mechanism, involving the ubiquitin ligase Grr1. The nutrient-sensing TORC1, one subunit of which is the WD-protein Lst8 a know retrograde response regulator, inhibits retrograde signaling both upstream and downstream of Rtg2. It negatively regulates Rtg2 and positively regulates Mks1.

Text mining of the figure suggests these Homo sapiens genes: MKS1
